A drug

[Properties]
* Formula: C19H20N2O4S. HCl
* Exact mass: 408.0911
* Mol weight: 408.90

[Efficacy]
* Peroxisome proliferator-activated receptor (PPAR) gamma agonist

[Targets]
* NR1C3 (PPARG)

[Pathways of the targets]
* PPAR signaling pathway (hsa03320)
* AMPK signaling pathway (hsa04152)

[Class]
* Antidiabetic agent
* DG01685  Insulin sensitizer
* DG01795  PPAR gamma agonist
* DG01683  Thiazolidinedione type PPAR agonist
* DG02044  Hypoglycemic agent
* DG01683  Thiazolidinedione type PPAR agonist

Name of this drug: Leriglitazone hydrochloride (USAN)
KEGG drug D11604

[Classification]
* Anatomical Therapeutic Chemical (ATC) classification > A ALIMENTARY TRACT AND METABOLISM > A16 OTHER ALIMENTARY TRACT AND METABOLISM PRODUCTS > A16A OTHER ALIMENTARY TRACT AND METABOLISM PRODUCTS > A16AX Various alimentary tract and metabolism products > A16AX23 Leriglitazone
* Drug groups > Antidiabetic agent > DG01685  Insulin sensitizer > DG01795  PPAR gamma agonist > DG01683  Thiazolidinedione type PPAR agonist > DG03060  Leriglitazone
* Drug groups > Antidiabetic agent > DG02044  Hypoglycemic agent > DG01683  Thiazolidinedione type PPAR agonist > DG03060  Leriglitazone
* Target-based classification of drugs > Nuclear receptors > Thyroid hormone like receptors > Peroxisome proliferator-activated receptor (PPAR) > NR1C3 (PPARG)

[Comment]
* Treatment of X-linked adrenoleukodystrophy
* ATC code: A16AX23
* Chemical structure group: DG03060

[Cross-references]
* PubChem: 405226471
